Organism: Homo sapiens
Type: enzyme
EC: 3.1.3.16, 3.1.3.48
Location: Nucleus
General function: Involved in phosphatase activity
Specific function: Regulates mitogenic signal transduction by dephosphorylating both Thr and Tyr residues on MAP kinases ERK1 and ERK2.
Domains: Rhodanese (PF00581), DSPc (PF00782)

Reactions
Protein tyrosine phosphate + Water = protein tyrosine + Phosphate (experimental data)
A phosphoprotein + Water = a protein + Phosphate (experimental data)

Pathways
MAPK signaling pathway (map04010)

Associated metabolites
Phosphate; Calcium; Water

Gene Ontology
Biological process: toll-like receptor 1 signaling pathway; nerve growth factor receptor signaling pathway; response to organic substance; peptidyl-tyrosine dephosphorylation; endoderm formation; MyD88-dependent toll-like receptor signaling pathway; stress-activated MAPK cascade; Toll signaling pathway; toll-like receptor 2 signaling pathway; toll-like receptor 3 signaling pathway; toll-like receptor 4 signaling pathway; TRIF-dependent toll-like receptor signaling pathway; innate immune response
Cellular component: nucleoplasm
Function: catalytic activity; hydrolase activity; phosphoric ester hydrolase activity; phosphatase activity; phosphoprotein phosphatase activity; protein tyrosine phosphatase activity; protein tyrosine/serine/threonine phosphatase activity; map kinase tyrosine/serine/threonine phosphatase activity; hydrolase activity, acting on ester bonds
Molecular function: protein tyrosine/threonine phosphatase activity; MAP kinase tyrosine/serine/threonine phosphatase activity; protein tyrosine phosphatase activity
Process: protein amino acid dephosphorylation; dephosphorylation; phosphate metabolic process; phosphorus metabolic process; cellular metabolic process; metabolic process

References
PMID 14702039, PMID 15489334, PMID 7535768, PMID 8626452

Protein: Dual specificity protein phosphatase 4 (gene DUSP4, UniProt Q13115, HMDBP08911, locus 8p12-p11); also called Dual specificity protein phosphatase hVH2, MAP kinase phosphatase 2, MKP-2, Mitogen-activated protein kinase phosphatase 2